Subunit: ZBTB9
Organism: Homo sapiens

Complexes listed under this subunit:
1. ZBTB9 x14 [PDB; PDB:9b9v]